Caption: Simplified pathway model. At the top, a detail of KEGG non-small cell lung cancer pathway is shown. At the bottom, the corresponding digital circuit is shown. SOS gene is activated by GRB2 and therefore a buffer gate is used. KRAS and BRAF genes are activated by two genes and therefore two OR gates are used. Finally, MEK is activated by BRAF and ERK by MEK gene and two buffer gates are used
Paper: MiRNA therapeutics based on logic circuits of biological pathways. Valeria Boscaino, et al. BMC Bioinformatics. 2019;20(Suppl 9):344. PMC6873406, F4
Pathway figure: Simplified pathway model
